Disease: Alkaptonuria
KEGG disease H00163
Category: Inherited metabolic disorder

Alkaptonuria is a rare, inherited defect of homogentisic acid 1,2-dioxygenase that leads to the widespread deposition of polymeric homogentisic acid, and clinical symptoms from degeneration of joints and the aortic valve.

[Genes]
  HGD (homogentisate 1,2-dioxygenase)

[Pathways]
  Tyrosine metabolism (hsa00350)

[Networks]
  Phenylalanine and tyrosine metabolism (nt06016)

[Classification]
  Human diseases in ICD-11 classification > 05 Endocrine, nutritional or metabolic diseases > Metabolic disorders > Inborn errors of metabolism > 5C50  Inborn errors of amino acid or other organic acid metabolism
  Pathway-based classification of diseases > Amino acid metabolism > nt06016  Phenylalanine and tyrosine metabolism

[Cross-references]
  ICD-11: 5C50.10
  MeSH: D000474
  OMIM: 203500

[References]
  Helliwell TR et al. Alkaptonuria--a review of surgical and autopsy pathology. Histopathology 53:503-12 (2008) doi:10.1111/j.1365-2559.2008.03000.x
  La Du BN Jr. Are we ready to try to cure alkaptonuria? Am J Hum Genet 62:765-7 (1998) PMID:9529368
  Fernandez-Canon JM et al. The molecular basis of alkaptonuria. Nat Genet 14:19-24 (1996) PMID:8782815
  Cox TM. Alkaptonuria: leading to the treasure in exceptions. JIMD Rep 5:49-57 (2012) PMID:23430917 [treatment]
